Glycolysis in Delftia acidovorans (strain DSM 14801 / SPH-1)

Class: Carbohydrate degradation

Sub-pathway: D-glyceraldehyde 3-phosphate from glycerone phosphate
Step 1 of 1: Triosephosphate isomerase, gene tpiA (Daci_5182), UniProt A9BNB6, EC 5.3.1.1
  D-glyceraldehyde 3-phosphate = dihydroxyacetone phosphate [RHEA:18585]
  Location: Cytoplasm
  Evidence for the pathway: by sequence model

Sub-pathway: pyruvate from D-glyceraldehyde 3-phosphate
Step 3 of 5: 2,3-bisphosphoglycerate-dependent phosphoglycerate mutase, gene gpmA (Daci_1813), UniProt A9BUZ3, EC 5.4.2.11
  (2R)-2-phosphoglycerate = (2R)-3-phosphoglycerate [RHEA:15901]
  Function: Catalyzes the interconversion of 2-phosphoglycerate and 3-phosphoglycerate.
  Evidence for the pathway: by sequence model
